Pathway figure: Leptin signaling pathway
Paper: The Inflammatory Profile of Obesity and the Role on Pulmonary Bacterial and Viral Infections. Franziska Hornung, et al. Int J Mol Sci. 2021 Apr;22(7):3456. PMC8037155, F2
Text mining of the figure suggests these Homo sapiens genes: JAK2, IRS2, GRB2, STAT3, MTOR, PC, NPY, AGRP
Text mining of the figure suggests these Mus musculus genes: Jak2, Irs2, Grb2, Stat3, Mtor, Socs3, pc, Npy, Agrp

Caption: Overview of the leptin signaling pathway. The long isoform of the leptin receptor (ObRb) possesses the whole intracellular domain, with the conserved tyrosine residues (Y985, Y1077, Y118). The central function of leptin in the hypothalamus is regulated via the activation of anorexigenic neurons and orexigenic Neuropeptide Y (NPY)/Agouti-related Protein (AgRP) neurons. The most prominent downstream signaling component of the leptin receptor is the Janus kinase (JAK)/signal transducer and activator of transcription (STAT) pathway. After binding of leptin, subsequent dimerization of the receptor and the following activation of JAK2 occurs, followed by the recruitment of the Src homology 2 (SH2) domain of STAT3 to the conserved phosphorylated tyrosine Y705 residue. Hereinafter, STAT3 itself is phosphorylated by the JAKs at position Y705, dimerizes, and translocates into the nucleus. At this point, it serves as a regulator of the expression of different STAT3 responsive genes. One prominent downstream gene is the suppressor of cytokine signaling 3 (SOCS3), which itself acts as a potent negative regulator of the leptin signaling, by binding of Y985 domain and following inhibition of JAK2. Protein tyrosine phosphatase 1 B (PTP1B), produced in the endoplasmic reticulum (ER), is further able to inhibit leptin signaling by dephosphorylating JAK2. Besides STAT3, STAT5 is also known to be activated and phosphorylated in vivo. Another downstream signaling branch of leptin is the Mitogen-activated protein kinase (MAPK) pathway. Here, the SH2 domain of the phosphatase SH2- containing protein tyrosine phosphatase 2 (SHP2) binds to pY985, becomes phosphorylated by JAKs, which finally activates MAPK extracellular signal-related kinase (ERK1/2) via recruitment of growth factor receptor-bound protein 2 (Grb2). The phosphatidylinositol 3 kinase (PI3K) signaling pathway is activated by leptin. IRS 2 (insulin receptor substrate 2) binds to ObRb through the SH2B1 domain, able to interact and upregulate JAK2. Those IRS proteins are then capable of binding and activating PI3K yielding the subsequent accumulation of phosphatidylinositol 3,4,5-triphosphate (PIP3) and activation of 3-phosphoinositide- dependent protein kinase (PDK1) and Akt. The latter inhibits forkhead box O1 (Foxo1), the mediator of the previously mentioned function of leptin in the hypothalamus. Another component downstream of Akt is the Ser/Thr kinase mTOR (mammalian target of rapamycin), another sensor of the availability of nutrients and stimulator of cell growth, protein biosynthesis, and proliferation. The AMPK (adenosine monophosphate-activated protein kinase) pathway is stimulated by leptin as well, but the outcome differs between the tissues. While activated in hepatocytes and muscle, AMPK is inhibited in the hypothalamus, resulting in inhibition of food intake.
